Type: complex
Organism: Homo sapiens

Targets:
- [this complex] stabilizes SEC61 complex (complex) by binding. PMID 38896445

Regulator: BOS complex, NOMO2 variant
Identifier: SIGNOR-C579
Members: NCLN, TMEM147, NOMO2